Pathway: L-lysine biosynthesis via DAP pathway
Organism: Syntrophobacter fumaroxidans (strain DSM 10017 / MPOB)

Class: Amino-acid biosynthesis

Sub-pathway: (S)-tetrahydrodipicolinate from L-aspartate
Step 3 of 4: 4-hydroxy-tetrahydrodipicolinate synthase, gene dapA (Sfum_0056), UniProt A0LEA7, EC 4.3.3.7
  L-aspartate 4-semialdehyde + pyruvate = (2S,4S)-4-hydroxy-2,3,4,5-tetrahydrodipicolinate + H2O + H(+) [RHEA:34171]
  Location: Cytoplasm
  Evidence for the pathway: by sequence model
Step 4 of 4: 4-hydroxy-tetrahydrodipicolinate reductase, gene dapB (Sfum_0055), UniProt A0LEA6, EC 1.17.1.8
  (S)-2,3,4,5-tetrahydrodipicolinate + NAD(+) + H2O = (2S,4S)-4-hydroxy-2,3,4,5-tetrahydrodipicolinate + NADH + H(+) [RHEA:35323]
  (S)-2,3,4,5-tetrahydrodipicolinate + NADP(+) + H2O = (2S,4S)-4-hydroxy-2,3,4,5-tetrahydrodipicolinate + NADPH + H(+) [RHEA:35331]
  Location: Cytoplasm
  Function: Catalyzes the conversion of 4-hydroxy-tetrahydrodipicolinate (HTPA) to tetrahydrodipicolinate.
  Evidence for the pathway: by sequence model

Sub-pathway: LL-2,6-diaminopimelate from (S)-tetrahydrodipicolinate (aminotransferase route)
Step 1 of 1: LL-diaminopimelate aminotransferase, gene dapL (Sfum_0054), UniProt A0LEA5, EC 2.6.1.83
  (2S,6S)-2,6-diaminopimelate + 2-oxoglutarate = (S)-2,3,4,5-tetrahydrodipicolinate + L-glutamate + H2O + H(+) [RHEA:23988]
  Cofactors: pyridoxal 5'-phosphate
  Function: Involved in the synthesis of meso-diaminopimelate (m-DAP or DL-DAP), required for both lysine and peptidoglycan biosynthesis. Catalyzes the direct conversion of tetrahydrodipicolinate to LL-diaminopimelate. Can also use m-DAP instead of LL-DAP as the amino-group donor.
  Evidence for the pathway: experimental (PMID:18310350)
